Automatic matches of the figure's words to Homo sapiens gene names (unchecked): DDIT3, EIF2AK3, PPP1R15A, ELF2, EIF2AK4, ATF4, EIF2AK2, EIF2AK1

Caption: Schematic description of eIF2a phosphorylation pathway. Upon stress sensing, four known different eIF2α kinases, PKR, PERK, GCN2 and HRI, act via phosphorylation of serine 51 of eIF2α to limit global protein synthesis. GADD34 (PPP1R15a) and CReP (PPP1R15b) are regulatory subunits of PP1 that promote eIF2α dephosphorylation and counteract eIF2α kinases activity. Under normal conditions, ATF4, GADD34 and CHOP mRNA translation is repressed by competition for translation initiation of several short open reading frames (decoy ORFs) located upstream and frame shifted from the true translation initiation site. Upon phosphorylation of eIF2α, translation can now initiate at the AUG of the downstream coding regions allowing synthesis of these molecules during stress-induced protein synthesis inhibition.
Paper: Mapping the crossroads of immune activation and cellular stress response pathways. Nuno Cláudio, et al. EMBO J. 2013 May 2;32(9):1214-1224. PMC3642686, Figure 2
Pathway figure: Schematic description of eIF2a phosphorylation pathway
